Endothelial cell dysfunction
Key event 1913, AOP-Wiki

Level of organisation: Cellular
Downstream events: Release, Cytokine

Part of:
- Endothelial cell dysfunction leading to thromboinflammation (AOP 412, as key event)
- SARS-CoV-2 spike protein binding to ACE2 receptors expressed on pericytes leads to endothelial cell dysfunction, microvascular injury and myocardial infarction. (AOP 426, as key event)